Curated chemical-gene interactions, Comparative Toxicogenomics Database
Organism: organism not stated

Interactions in context:
- the compound binds to and results in increased activity of DRD2 protein (PMID 10683862)

Compound: CF 25397 (MeSH C012145)
